Regulon: PhoB regulon
Organism: Petrotoga mobilis SJ95
Source: RegPrecise 3
Regulator type: Transcription factor
Regulation mode: activator
Size: 7 genes in 1 operons
Method: comparative genomics reconstruction; positions are relative to the first gene's start codon
Biological process: Phosphate metabolism
Effector: Inorganic phosphate
Regulator family: OmpR
Regulator locus tag: Pmob_1927
Regulog: PhoB - Thermotogales

Regulated operons:
Operon pstS-pstC-pstA-pstB-phoU-phoB-phoR
  Site: CTTAATA-(3)-CTTAATA at -87 (score 7.5)
  pstS (Pmob_1932): Phosphate ABC transport system, substrate-binding protein
  pstC (Pmob_1931): Phosphate ABC transport system, permease protein 1
  pstA (Pmob_1930): Phosphate ABC transport system, permease protein 2
  pstB (Pmob_1929): Phosphate ABC transport system, ATP-binding protein
  phoU (Pmob_1928): Regulator of phosphate transport
  phoB (Pmob_1927): Phosphate starvation responsive two-component system, responsive regulator
  phoR (Pmob_1926): Phosphate starvation responsive two-component system, sensor kinase
